IFNL1: pathway-derived functional interactions
Reactome functional interaction network. Organism: Homo sapiens.

IFNL1 is functionally linked, without direction, to [same complex, shared input] IFNLR1, IL10RB, JAK1, STAT1, STAT2, STAT3, STAT4, TYK2.